Organism: Paracoccus pantotrophus (Thiosphaera pantotropha)

Member: Siroheme decarboxylase NirDL subunit, gene nirDL, UniProt I6UH61, EC 4.1.1.111
  siroheme + 2 H(+) = 12,18-didecarboxysiroheme + 2 CO2 [RHEA:19093] PMID:21969545
  Function: Involved in heme d1 biosynthesis. Catalyzes the decarboxylation of siroheme into didecarboxysiroheme (PubMed:21969545). Siroheme is probably decarboxylated to monodecarboxysiroheme, which is in turn decarboxylated to didecarboxysiroheme (PubMed:21969545).
  Evidence for the pathway: experimental (PMID:21969545)
Member: Siroheme decarboxylase NirG subunit, gene nirG, UniProt I6TCK3, EC 4.1.1.111
  siroheme + 2 H(+) = 12,18-didecarboxysiroheme + 2 CO2 [RHEA:19093] PMID:21969545
  Function: Involved in heme d1 biosynthesis. Catalyzes the decarboxylation of siroheme into didecarboxysiroheme (PubMed:21969545). Siroheme is probably decarboxylated to monodecarboxysiroheme, which is in turn decarboxylated to didecarboxysiroheme (PubMed:21969545).
  Evidence for the pathway: experimental (PMID:21969545)
Member: Siroheme decarboxylase NirH subunit, gene nirH, UniProt I6UF18, EC 4.1.1.111
  siroheme + 2 H(+) = 12,18-didecarboxysiroheme + 2 CO2 [RHEA:19093] PMID:21969545
  Evidence for the pathway: experimental (PMID:21969545)
Member: Pre-heme d1 synthase, gene nirJ, UniProt A0A1I5E523
  Cofactors: [4Fe-4S] cluster
  Function: Involved in heme d1 biosynthesis (Probable). Radical SAM enzyme that catalyzes the removal of two propionate side chains from the intermediate 12,18-didecarboxysiroheme (DDSH) and may introduce the keto functions on rings A and B, yielding the heme d1 precursor dihydro-heme d1 (By similarity).
  Evidence for the pathway: curator inference (PMID:21969545)

Pathway: Porphyrin-containing compound metabolism in Paracoccus pantotrophus (Thiosphaera pantotropha).
